Reaction: cycloartenol = (S)-2,3-epoxysqualene
Mass and charge balanced.
Compounds:
- cycloartenol (MNXM1364405; chebi:17030), C30H50O, charge 0, SMILES CC(C)=CCC[C@@H](C)[C@H]1CC[C@@]2(C)[C@@H]3CC[C@H]4C(C)(C)[C@@H](O)CC[C@@]45C[C@@]35CC[C@]12C
- (S)-2,3-epoxysqualene (MNXM727928; chebi:15441), C30H50O, charge 0, SMILES CC(C)=CCC/C(C)=C/CC/C(C)=C/CC/C=C(\C)CC/C=C(\C)CC[C@@H]1OC1(C)C

The same reaction in each source database:
- BiGG: Cycloartenol = S  Squalene 2 3 epoxide C30H50O
- KEGG: (S)-2,3-Epoxysqualene <=> Cycloartenol
- MetaCyc: (3S)-2,3-epoxy-2,3-dihydrosqualene => cycloartenol
- Rhea: (S)-2,3-epoxysqualene = cycloartenol
- ModelSEED: Squalene 2,3-oxide = Cycloartenol

Names: Cycloartenol synthase; (S)-2,3-epoxysqualene mutase (cyclizing, cycloartenol-forming); (S)-2,3-Epoxysqualene mutase (cyclizing, cycloartenol-forming); (3S)-2,3-epoxy-2,3-dihydrosqualene mutase (cyclizing, cycloartenol-forming); 2,3-epoxysqualene cycloartenol-cyclase; 2,3-epoxysqualene-cycloartenol cyclase; 2,3-oxidosqualene-cycloartenol cyclase; R03200; cycloartenol synthase; squalene-2,3-epoxide-cycloartenol cyclase
EC numbers: 5.4.99.8 (cycloartenol synthase)
Source identifiers: BiGG CAS, KEGG R03200, MetaCyc CYCLOARTENOL-SYNTHASE-RXN, Rhea 21308, ModelSEED rxn02291
MetaNetX MNXR96454
